Gene cluster studied by experiment.
Organism: Zobellia galactanivorans
Genome: FP476056.1, 5366976-5388576
Loci: ZOBELLIA_4655-ZOBELLIA_4669
Evidence: microarray
PMID: 28983288

Genes in order:

ZOBELLIA_4655 (bgaF), 1-2538 (-): CAZyme, GH2
ZOBELLIA_4656 (rhaT2), 2654-3670 (-): L-rhamnose/proton symporter
ZOBELLIA_4657 (mroA6), 3731-4774 (-): Aldose 1-epimerase
ZOBELLIA_4658, 4812-5906 (-): Galactonate dehydratase
ZOBELLIA_4659 (aldA), 5907-7361 (-): Lactaldehyde dehydrogenase
ZOBELLIA_4660, 7375-8763 (-): Sulfatase, family S1-19
ZOBELLIA_4661 (kduD1), 8809-9579 (-): 2-deoxy-D-gluconate-3-dehydrogenase
ZOBELLIA_4662, 9604-10620 (-): Long chain dehydrogenase/reductase
ZOBELLIA_4663, 10634-11860 (-): CAZyme, GH117 + GH117
ZOBELLIA_4664, 11912-12643 (-): transcription factor, HTH_AraC,HTH_AraC,DBD-SUPERFAMILY + 0036286,DBD-SUPERFAMILY + 0035607
ZOBELLIA_4665, 12888-13679 (-): transcription factor, MarR,DBD-SUPERFAMILY + 0040266
ZOBELLIA_4666, 13775-15418 (-): transcription factor, GerE
ZOBELLIA_4667, 15422-15667 (-): Hypothetical protein
ZOBELLIA_4668, 16650-18398 (-): SusD/RagB family lipoprotein
ZOBELLIA_4669, 18419-21601 (-): transporter, TC 1.B.14.6.1

This is agarose degradation locus of Zobellia galactanivorans (PUL0316).